Reaction: S-adenosyl-L-homocysteine + brucine + H(+) = S-adenosyl-L-methionine + 11-demethylbrucine
Mass and charge balanced.

The same reaction in each source database:
- Rhea: 11-demethylbrucine + S-adenosyl-L-methionine = brucine + S-adenosyl-L-homocysteine + H(+)

Names: hydroxystrychnine O-methyltransferase
EC numbers: 2.1.1.397 (hydroxystrychnine O-methyltransferase)
Source identifiers: Rhea 80943
MetaNetX MNXR203257
